Candidate Homo sapiens genes, from OCR of the figure and alias matching: VV, WNT2B, LRP5

Caption: Schematic demonstration of the inhibition of the RAR pathway by BMS. BMS is translocated into the nucleus by the cellular retinoic acid binding protein II (CRABP II) and binds to the RAR/RXR complex. Binding of the inverse agonist supports corepressor recruitment. The receptor complex subsequently inhibits target gene expression at the promoter area RARE. The consequently reduced expression of Wnts and Wnt receptors and coreceptors decreases hypertrophic differentiation [,,]. RAR, retinoic acid receptor; RXR, retinoic X receptor; CRABP II, cellular retinoic acid binding protein; RARE, retinoic acid response element; CoA, co-activator; CoR, co-repressor; LRP, lipoprotein receptor related protein; LEF/TCF, lymphoid enhancer binding factor/transcription factor, ↓↓ reduction.
Paper: Attenuation of Hypertrophy in Human MSCs via Treatment with a Retinoic Acid Receptor Inverse Agonist. Moritz Riedl, et al. Int J Mol Sci. 2020 Feb;21(4):1444. PMC7073129, F2
Pathway figure: Schematic demonstration of the inhibition of the RAR pathway by BMS
